Kinetic measurements of one enzymatic reaction
Homo sapiens: non-specific serine/threonine protein kinase (EC 2.7.11.1), AKT1 (P31749). Source: Molecular basis for the substrate specificity of protein kinase B; comparison with MAPKAP kinase-1 and p70 S6 kinase (PMID 8985174).
  forward direction; rate law Michaelis-Menten; recombinant; pH 7.5, 30 °C; concentration(unknown compound) 3.333e-09 M s^-1, Vmax 2.667e-06 mol s^-1 g^-1, Km(Arg-Pro-Arg-Gly-Ala-Ser-Phe) 0.000105 M, concentration(ATP) 0.0001 M

Reaction: ATP + Arg-Pro-Arg-Gly-Ala-Ser-Phe <-> ADP + Arg-Pro-Arg-Gly-Ala-Ser-phosphate-Phe (SABIO-RK)